High-throughput cluster 205
Organism: Saccharomyces cerevisiae S288C
Source: YHTP2008, clusters from affinity purification and mass spectrometry

Subunits:
ISD11
NFS1

Related known complex: Nfs1-Isd11 complex